Pathway: pyruvate fermentation to lactate
Organism: Plasmodium falciparum

Class: Fermentation

Sub-pathway: (S)-lactate from pyruvate
Step 1 of 1: L-lactate dehydrogenase, UniProt P13774, EC 1.1.1.27
  (S)-lactate + NAD(+) = pyruvate + NADH + H(+) [RHEA:23444]
